Src substrate cortactin (CTTN, UniProt Q14247)

Organism: Homo sapiens

Regulation
Src substrate cortactin activates (+) Actin, alpha skeletal muscle
Proto-oncogene tyrosine-protein kinase Src activates (+) Src substrate cortactin
PAK Complex activates (+) Src substrate cortactin

Function
Contributes to the organization of the actin cytoskeleton and cell shape (PubMed:21296879). Plays a role in the formation of lamellipodia and in cell migration. Plays a role in the regulation of neuron morphology, axon growth and formation of neuronal growth cones (By similarity). Through its interaction with CTTNBP2, involved in the regulation of neuronal spine density (By similarity). Plays a role in the invasiveness of cancer cells, and the formation of metastases (PubMed:16636290). Plays a role in focal adhesion assembly and turnover (By similarity). In complex with ABL1 and MYLK regulates cortical actin-based cytoskeletal rearrangement critical to sphingosine 1-phosphate (S1P)-mediated endothelial cell (EC) barrier enhancement (PubMed:20861316). Plays a role in intracellular protein transport and endocytosis, and in modulating the levels of potassium channels present at the cell membrane (PubMed:17959782). Plays a role in receptor-mediated endocytosis via clathrin-coated pits (By similarity). Required for stabilization of KCNH1 channels at the cell membrane (PubMed:23144454).